A drug

Properties:
* Formula: C990H1528N262O300S7
* Exact mass: 22111.0409
* Mol weight: 22124.77
* Type: Peptide
* Sequence: FPTIPLSRLF DNAMLRAHRL HQLAFDTYQE FEEAYIPKEQ KYSFLQNPQT SLCFSESIPT PSNREETQQK SNLELLRISL LLIQSWLEPV QFLRSVFANS LVYGASDSNV YDLLKDLEEG IQTLMGRLED GSPRTGQIFK QTYSKFDTNS HNDDALLKNY GLLYCFRKDM DKVETFLRIV QCRSVEGSCG F (Disulfide bridge: 53-165, 182-189)

Efficacy:
* Growth hormone (GH) receptor agonist

Diseases:
* HIV patient
* Growth hormone deficiency

Targets:
* GHR

Pathways of the targets:
* Cytokine-cytokine receptor interaction (hsa04060)
* Neuroactive ligand-receptor interaction (hsa04080)
* Growth hormone synthesis, secretion and action (hsa04935)

Networks:
* GHRH-GH-IGF signaling (nt06324)

Interactions:
* CYP inhibition: CYP2C19

Class:
* Hormonal agent
* DG03170  Growth hormone receptor agonist
* Metabolizing enzyme inhibitor
* DG01933  CYP2C19 inhibitor

The drug described above: Somatropin (USP/INN)
KEGG drug D02691
Also called: Somatropin (genetical recombination) (JAN); Human growth hormone (JAN); Asellacrin (TN); Humatrope (TN); Nutropin (TN); Omnitrope (TN)

Classification:
* Anatomical Therapeutic Chemical (ATC) classification > H SYSTEMIC HORMONAL PREPARATIONS, EXCL. SEX HORMONES AND INSULINS > H01 PITUITARY AND HYPOTHALAMIC HORMONES AND ANALOGUES > H01A ANTERIOR PITUITARY LOBE HORMONES AND ANALOGUES > H01AC Somatropin and somatropin agonists > H01AC01 Somatropin
* USP drug classification > Gastrointestinal Agents > Gastrointestinal Agents, Other > Somatropin
* USP drug classification > Hormonal Agents, Stimulant/Replacement/Modifying (Pituitary) > Somatropin
* Therapeutic category of drugs in Japan > 2  Agents affecting individual organs > 24  Hormones > 241  Pituitary hormone preparations > 2412  Anterior pituitary hormones
* Drug groups > Hormonal agent > DG03170  Growth hormone receptor agonist
* Drug groups > Metabolizing enzyme inhibitor > DG01933  CYP2C19 inhibitor
* Target-based classification of drugs > Signaling molecules and receptors > Cytokine receptors > CSF and other factor receptors > GHR
* New drug approvals in Europe [br08329.html] > European public assessment reports (EPAR) authorised medicine
* Drug metabolizing enzymes and transporters [br08309.html] > Drug metabolizing enzymes

Comment:
* human growth hormone derivative
* Therapeutic category: 2412
* ATC code: H01AC01
* Product: D02691<JP/US>

Cross-references:
* CAS: 12629-01-5
* PubChem: 17396860
* NIKKAJI: J246.949I
